Organism: Homo sapiens

Regulation collected from pathway and interaction resources:
Binding partners, no direction known: METTL21A [HuRI, IntAct; PMID 21516116, 31515488, 32296183]; NAB2 [HuRI, IntAct; PMID 25416956, 31515488, 32296183]

Intercellular roles and location: intracellular, transmembrane

Target: FAM200C
Identifier: Q8IZ13
Protein name: Protein ZBED8